Reaction: N-(2-methylbutanoyl)glycine (MNXM35282) [side 1] = N-(2-methylbutanoyl)glycine (MNXM35282) [side 2]
Mass and charge balanced. Transport between compartments.

The same reaction in each source database:
- BiGG: 2-methylbutyrylglycine [cytosol] = 2-methylbutyrylglycine [mitochondrion]
- BiGG: 2-methylbutyrylglycine [model boundary] = 2-methylbutyrylglycine [extracellular]
- VMH: 2-methylbutyrylglycine [mitochondrion] => 2-methylbutyrylglycine [cytosol]

Names: 2-Methylbutyrylglycine Transport, Mitochondrial; Exchange of 2-Methylbutyrylglycine

Source identifiers: BiGG CE4970tm, BiGG EX_CE4970_e, VMH CE4970tm
MetaNetX MNXR155174
